Predicted human protein complexes, hu.MAP 2.0, confidence level 1 of 5 (1 is the highest)

Complex 06969: HDAC1, HDAC2, MTA2
Complex 06992: SKIC2, SKIC3